One subsystem of rhto, a genome-scale metabolic model of Rhodotorula toruloides: 17 reactions and 2 genes.

1. choline phosphate cytididyltransferase, EC 2.7.7.15
   choline phosphate + CTP + H+ -> CDP-choline + diphosphate  (cytoplasm)
   Genes: RHTO_03360
   Note: Included by getModelFromHomology

2. ethanolaminephosphotransferase (1-16:0, 2-16:1), ER membrane, EC 2.7.8.1, 2.7.8.2
   diglyceride (1-16:0, 2-16:1) + CDP-ethanolamine -> H+ + CMP + phosphatidylethanolamine (1-16:0, 2-16:1)  (endoplasmic reticulum membrane)
   Genes: RHTO_00276
   Note: Included by getModelFromHomology

3. ethanolaminephosphotransferase (1-16:1, 2-16:1), ER membrane, EC 2.7.8.1, 2.7.8.2
   diglyceride (1-16:1, 2-16:1) + CDP-ethanolamine -> H+ + CMP + phosphatidylethanolamine (1-16:1, 2-16:1)  (endoplasmic reticulum membrane)
   Genes: RHTO_00276
   Note: Included by getModelFromHomology

4. ethanolaminephosphotransferase (1-18:0, 2-16:1), ER membrane, EC 2.7.8.1, 2.7.8.2
   diglyceride (1-18:0, 2-16:1) + CDP-ethanolamine -> H+ + CMP + phosphatidylethanolamine (1-18:0, 2-16:1)  (endoplasmic reticulum membrane)
   Genes: RHTO_00276
   Note: Included by getModelFromHomology

5. ethanolaminephosphotransferase (1-18:1, 2-16:1), ER membrane, EC 2.7.8.1, 2.7.8.2
   diglyceride (1-18:1, 2-16:1) + CDP-ethanolamine -> H+ + CMP + phosphatidylethanolamine (1-18:1, 2-16:1)  (endoplasmic reticulum membrane)
   Genes: RHTO_00276
   Note: Included by getModelFromHomology

6. ethanolaminephosphotransferase (1-16:0, 2-18:1), ER membrane, EC 2.7.8.1, 2.7.8.2
   diglyceride (1-16:0, 2-18:1) + CDP-ethanolamine -> H+ + CMP + phosphatidylethanolamine (1-16:0, 2-18:1)  (endoplasmic reticulum membrane)
   Genes: RHTO_00276
   Note: Included by getModelFromHomology

7. ethanolaminephosphotransferase (1-16:1, 2-18:1), ER membrane, EC 2.7.8.1, 2.7.8.2
   diglyceride (1-16:1, 2-18:1) + CDP-ethanolamine -> H+ + CMP + phosphatidylethanolamine (1-16:1, 2-18:1)  (endoplasmic reticulum membrane)
   Genes: RHTO_00276
   Note: Included by getModelFromHomology

8. ethanolaminephosphotransferase (1-18:0, 2-18:1), ER membrane, EC 2.7.8.1, 2.7.8.2
   diglyceride (1-18:0, 2-18:1) + CDP-ethanolamine -> H+ + CMP + phosphatidylethanolamine (1-18:0, 2-18:1)  (endoplasmic reticulum membrane)
   Genes: RHTO_00276
   Note: Included by getModelFromHomology

9. ethanolaminephosphotransferase (1-18:1, 2-18:1), ER membrane, EC 2.7.8.1, 2.7.8.2
   diglyceride (1-18:1, 2-18:1) + CDP-ethanolamine -> H+ + CMP + phosphatidylethanolamine (1-18:1, 2-18:1)  (endoplasmic reticulum membrane)
   Genes: RHTO_00276
   Note: Included by getModelFromHomology

10. cholinephosphotransferase (1-16:0, 2-16:1), ER membrane, EC 2.7.8.1, 2.7.8.2
   diglyceride (1-16:0, 2-16:1) + CDP-choline -> H+ + CMP + phosphatidylcholine (1-16:0, 2-16:1)  (endoplasmic reticulum membrane)
   Genes: RHTO_00276
   Note: Included by getModelFromHomology

11. cholinephosphotransferase (1-16:1, 2-16:1), ER membrane, EC 2.7.8.1, 2.7.8.2
   diglyceride (1-16:1, 2-16:1) + CDP-choline -> H+ + CMP + phosphatidylcholine (1-16:1, 2-16:1)  (endoplasmic reticulum membrane)
   Genes: RHTO_00276
   Note: Included by getModelFromHomology

12. cholinephosphotransferase (1-18:0, 2-16:1), ER membrane, EC 2.7.8.1, 2.7.8.2
   diglyceride (1-18:0, 2-16:1) + CDP-choline -> H+ + CMP + phosphatidylcholine (1-18:0, 2-16:1)  (endoplasmic reticulum membrane)
   Genes: RHTO_00276
   Note: Included by getModelFromHomology

13. cholinephosphotransferase (1-18:1, 2-16:1), ER membrane, EC 2.7.8.1, 2.7.8.2
   diglyceride (1-18:1, 2-16:1) + CDP-choline -> H+ + CMP + phosphatidylcholine (1-18:1, 2-16:1)  (endoplasmic reticulum membrane)
   Genes: RHTO_00276
   Note: Included by getModelFromHomology

14. cholinephosphotransferase (1-16:0, 2-18:1), ER membrane, EC 2.7.8.1, 2.7.8.2
   diglyceride (1-16:0, 2-18:1) + CDP-choline -> H+ + CMP + phosphatidylcholine (1-16:0, 2-18:1)  (endoplasmic reticulum membrane)
   Genes: RHTO_00276
   Note: Included by getModelFromHomology

15. cholinephosphotransferase (1-16:1, 2-18:1), ER membrane, EC 2.7.8.1, 2.7.8.2
   diglyceride (1-16:1, 2-18:1) + CDP-choline -> H+ + CMP + phosphatidylcholine (1-16:1, 2-18:1)  (endoplasmic reticulum membrane)
   Genes: RHTO_00276
   Note: Included by getModelFromHomology

16. cholinephosphotransferase (1-18:0, 2-18:1), ER membrane, EC 2.7.8.1, 2.7.8.2
   diglyceride (1-18:0, 2-18:1) + CDP-choline -> H+ + CMP + phosphatidylcholine (1-18:0, 2-18:1)  (endoplasmic reticulum membrane)
   Genes: RHTO_00276
   Note: Included by getModelFromHomology

17. cholinephosphotransferase (1-18:1, 2-18:1), ER membrane, EC 2.7.8.1, 2.7.8.2
   diglyceride (1-18:1, 2-18:1) + CDP-choline -> H+ + CMP + phosphatidylcholine (1-18:1, 2-18:1)  (endoplasmic reticulum membrane)
   Genes: RHTO_00276
   Note: Included by getModelFromHomology

Subsystem: Phosphonate and phosphinate metabolism